Regulon: IscR regulon
Species: Azotobacter vinelandii AvOP
Database: RegPrecise 3
Biological process: Iron-sulfur cluster biogenesis
Effector: Iron-sulfur cluster redox state
Regulator family: Rrf2
Regulator locus tag: Avin_40410
Regulog: IscR - Pseudomonadaceae
Regulator type: Transcription factor
Regulation mode: activator (repressor)
Size: 8 genes in 1 operons
Method: comparative genomics reconstruction; positions are relative to the first gene's start codon

Regulated operons:
Operon iscR-iscS-iscU-iscA-hscB-hscA-fdx-yfhJ
  Site: ATAGTTGATCCTGTTTGTCGGGTAT at -65 (score 6.1)
  iscR (Avin_40410): Iron-sulfur cluster regulator IscR
  iscS (Avin_40400): Cysteine desulfurase (EC 2.8.1.7), IscS subfamily
  iscU (Avin_40390): Iron-sulfur cluster assembly scaffold protein IscU
  iscA (Avin_40380): Iron binding protein IscA for iron-sulfur cluster assembly
  hscB (Avin_40370): Chaperone protein HscB
  hscA (Avin_40360): Chaperone protein HscA
  fdx (Avin_40350): ferredoxin, 2Fe-2S type, ISC system
  yfhJ (Avin_40340): putative Fe-S cluster assembly protein
